Class: enzyme

Ligands:
- Approved drug: leflunomide (inhibitor, inhibition; pKi 4.9; human; PMID 9719606)
- Approved drug: teriflunomide (inhibitor, inhibition; pKi 7.5; human; PMID 17228860)
- Approved drug: teriflunomide (inhibitor, inhibition; pIC50 6.5; human; PMID 32754890)
- BRD9185 (inhibitor, inhibition; pIC50 4.3; human; PMID 28435533)
- DSM421 (inhibitor, inhibition; pIC50 4.0; human; PMID 27641613)
- DSM421 (inhibitor, inhibition; pIC50 4.0; rat; PMID 27641613)
- DSM421 (inhibitor, inhibition; pIC50 4.0; mouse; PMID 27641613)
- DSM705 (inhibitor, inhibition; pIC50 4.0; human; PMID 33876936)
- S312 (inhibitor, binding; pKd 7.7; human; PMID 32754890)
- S312 (inhibitor, inhibition; pIC50 7.5; human; PMID 32754890)
- S416 (inhibitor, binding; pKd 8.8; human; PMID 32754890)
- S416 (inhibitor, inhibition; pIC50 8.1; human; PMID 32754890)
- brequinar (inhibitor, inhibition; pKi 7.0; human; PMID 2822596)
- compound 19 [PMID: 35925768] (inhibitor, binding; pKd 8.5; human; PMID 35925768)
- compound 19 [PMID: 35925768] (inhibitor, inhibition; pIC50 6.8; mouse; PMID 35925768)
- compound 19 [PMID: 35925768] (inhibitor, inhibition; pIC50 9.0; human; PMID 35925768)
- compound 19 [PMID: 35925768] (inhibitor, inhibition; pIC50 5.8; rat; PMID 35925768)
- compound 19 [PMID: 35925768] (inhibitor, inhibition; pIC50 8.8; monkey; PMID 35925768)
- emvododstat (inhibitor, inhibition; human; PMID 30352802)
- farudodstat (inhibitor, inhibition; pIC50 7.5; human; PMID 33054053)
- orludodstat (inhibitor, inhibition; pIC50 8.9; human; PMID 30940908)
- vidofludimus (inhibitor, inhibition; pIC50 5.4; mouse; PMID 20413687)
- vidofludimus (inhibitor, inhibition; pIC50 7.3; human; PMID 20413687)
- vidofludimus (inhibitor, inhibition; pIC50 6.3; rat; PMID 20413687)

Target: dihydroorotate dehydrogenase (quinone)
Family: Nucleoside synthesis and metabolism; Oxidoreductases
Genes: human DHODH; mouse Dhodh; rat Dhodh